MNXR104558: Alpha-N-acetylgalactosaminide alpha-2,6-sialyltransferase 2

Reaction: CMP (MNXM1103302) + Sialyl (2,3) sialyl (2,6) galactosylgloboside (MNXM163579) = CMP-N-acetyl-beta-neuraminate (MNXM1103953) + Sialyl galactosylgloboside (MNXM163580)
Not balanced or not checked.
Compounds:
- CMP (MNXM1103302; chebi:60377), C9H12N3O8P, charge -2, SMILES NC1=NC(=O)N([C@@H]2O[C@H](COP(=O)([O-])[O-])[C@@H](O)[C@H]2O)C=C1
- Sialyl (2,3) sialyl (2,6) galactosylgloboside (MNXM163579; biggM:acn23acngalgbside_cho)
- CMP-N-acetyl-beta-neuraminate (MNXM1103953; chebi:57812), C20H29N4O16P, charge -2, SMILES CC(=O)N[C@H]1[C@H]([C@H](O)[C@H](O)CO)O[C@](OP(=O)([O-])OC[C@H]2O[C@@H](N3C=CC(N)=NC3=O)[C@H](O)[C@@H]2O)(C(=O)[O-])C[C@@H]1O
- Sialyl galactosylgloboside (MNXM163580; biggM:acngalgbside_cho)

The same reaction in each source database:
- BiGG ST6GALNAC22_cho (Alpha-N-acetylgalactosaminide alpha-2,6-sialyltransferase 2): H+ + CMP C9H12N3O8P + Sialyl (2,3) sialyl (2,6) galactosylgloboside = CMP-N-acetylneuraminate + Sialyl galactosylgloboside
